Text mining of the figure suggests these Homo sapiens genes: TRAF6, IK, 100187907, CTSK
Text mining of the figure suggests these Mus musculus genes: Traf6, ba, Ik, Ctsk

Caption: ZA can inhibit the RANKL/RANK signaling pathway. The bind of RANKL and RANK can activate a series of signaling pathways, such as nuclear factor kappa B (NF-κB) pathway, mitogen-activated protein kinases (MAPK) pathway, and AMP-activated protein kinase (AMPK) pathway. These signaling pathways can in turn cause tartrate-resistant acid phosphatase (TRAP), c-Jun, c-Fos, nuclear factor of activation of T cells-1 (NFATc1), c-Jun N-terminal kinase (JNK), dendritic cell Expression of specific transmembrane protein (DC-STAMP), spleen tyrosine kinase (SYK), cathepsin K (CTSK) and other signaling molecules. It is through the RANKL/RANK signaling pathway that ZA regulates the expression of these signaling pathways and signaling molecules to inhibit osteoclast differentiation and bone resorption.
Paper: How zoledronic acid improves osteoporosis by acting on osteoclasts. Biao Wang, et al. Front Pharmacol. 2022;13:961941. PMC9452720, F1
Pathway figure: How zoledronic acid improves osteoporosis by acting on osteoclasts
